DrosoMeso03Dec2015 (GINsim logical model, repository sybila/biodivine-boolean-models)

This logical model encompasses the main transcription factors involved in mesoderm specification during stages 8 to 10 of Drosophila development.
It encompasses 48 components and 82 regulatory interactions, providing a formal integration of diverse genetic information and an intuitive platform to visualise the complexity of the system.
This model is sufficient to explain known phenotypes from genetic mutants and to predict novel mutant phenotypes. 
More specifically, the model accounts for the specification of the mesoderm into its four main presumptive tissue domains: visceral muscle (VM), heart (H), somatic muscle (SM), and fat body (FB). These different domains correspond to alternative stable states, which are defined by specific combinations of transcription factors and positional clues from signalling cascades. 
Ellipses denote Boolean nodes, whereas square boxes denote multilevel nodes. 
Light green nodes represent factors expressed in and acting from the ectoderm. Blue and grey nodes denote factors expressed and acting in the mesoderm. 
Green arrows denote activation, whereas red blunt end arrows denote inhibitions. 
This model has been defined and analysed using the software GINsim (http://ginsim.org). 
To each regulatory node is associated a logical rule defining its behaviour depending on regulatory inputs.


Species
- Delta or Dl: symbol Delta; levels 0-1; fixed. Delta is expressed throughout the mesoderm at late stage 9 and stage 10. Delta is a ligand for the Notch signaling pathway (Kooh et al.,1993).
- Decanpetaplegic: symbol Dpp; levels 0-1; fixed. Decapentaplegic (Dpp) is required in the specification of dorsal derivatives.  In the model, Dpp is provided as an initial self-sustained input, which represents the presence of external Dpp signal. Dpp regulates its target genes through two mechanisms: directly by activating gene expression and indirectly by Shn-dependent repression of Brk (Yao et al., 2008).
- Engrailed: symbol En; levels 0-1; fixed. Engrailed (En) is expressed early due to the expression of even-skipped, which activates En. En promotes the development of VM and dorsolateral FB (Azpiazu et al., 1996; Reichmann et al., 1998).
- Hh exterior input: symbol Hh; levels 0-1; fixed. Hedgehog (Hh) is a segment polarity gene (Nusslein- Volhard and Wieschaus, 1980; Lee et al., 1992) encoding a 47-kD protein that undergoes an intramolecular cleavage to yield a mature, N-terminal signaling polypeptide. Binding of Hh to Patched (Ptc) initiates pathway response (Michelson et al., 2003).
- Medea: symbol Med; levels 0-1; fixed. Mothers against dpp (Mad) and Medea (Med) transduce Dpp signal during Mesoderm specification (from stage 8 to 10 or 11) Dpp signaling is initiated by binding of the ligand to a complex of the type I and type II serine/threonine kinase receptors, including Tkv.  Activated Tkv phosphorylates the BMP specific Mad, leading to its association with the co-Smad Med and accumulation of the Mad/Med complex in the nucleus.  Mad and Med-binding sites have been found in the promoters of many Dpp responsive genes (Xu et al., 1998 and Yao et al., 2008).
- Pyramus: symbol Pyr; levels 0-1; fixed. Thisbe (Ths) and Pyramus (Pyr), encode FGF signaling molecules that appear to function in a partially redundant fashion to activate Htl.  They are required for the development of different mesoderm lineages, including the neurogenic ectoderm (early mesoderm spreading), muscle precursors (dorsal muscles, visceral muscles, and heart), hindgut (visceral musculature), and neuroblasts (Stathopoulos et al., 2004).
- Schnurri: symbol Shn; levels 0-1; fixed. Shnurri (Shn) codes for a large protein containing eight zinc fingers (Arora et al.,1995). Shn is required to repress brk transcription upon Dpp signaling (Muller et al.,2003). This repression is mediated by a Shn/Mad/Med complex that antagonises transcriptional activation (Yao et al.,  2008).
- Spitz: symbol Spi; levels 0-1; fixed. Spitz (Spi) is a transforming growth factor responsible for DER activation in most tissues. Spitz is produced as an inactive membrane precursor and is ubiquitously expressed.  Even when expressed at high levels, the precursor form is inactive.  Once reaching the Golgi, Spitz encounters Rhomboid, a seven-transmembrane domain protein that is essential for Spitz cleavage and activation (Shiloh et al., 2003).
- Suppressor of  hairless: symbol SuH; levels 0-1; fixed. Suppressor of Hairless (Su(H)) modulates Twist levels, leading to the low and high Twist characteristic pattern of wild-type embryos at stage 10.  Pan-mesodermal expression of a constitutively transactivating Su(H) form Su(H)-VP16 leads to expanded high Twist domains.  Notch requires Su(H) to repress Twist. In Notch mutant embryos, Twist phenotype results from the loss of a transcriptional switch that converts Su(H) from a constitutive repressor into an activator (Tapanes-Castillo et al., 2004).
- Thisbe: symbol Ths; levels 0-1; fixed. Thisbe (Ths) and Pyramus (Pyr), encode FGF signaling molecules that appear to function in a partially redundant fashion to activate Htl.  They are required for the development of different mesoderm lineages, including the neurogenic ectoderm (early mesoderm spreading), muscle precursors (dorsal muscles, visceral muscles, and heart), hindgut (visceral musculature), and neuroblasts (Stathopoulos et al., 2004).
- Unpaired: symbol Upd; levels 0-1; fixed. Unpaired (UPD) is a secreted glycoprotein released by heparin (Harrison et al, 1998).  Drosophila JAK/STAT pathway activity is mediated exclusively by the ligands UPD, UPD2 and UPD3 (Harrison et al, 1998). Upd and Upd2 have overlapping segmental expression patterns during mesoderm development (Hombria et al, 2005).
- External Wg: symbol Wg; levels 0-1; fixed. Wingless (Wg) input is provided as an initial self-sustained conditions, which represent the presence of external Wg signal.  Wg expression is limited to the anterior embryonic segment domains.  Wg is required for the development of H and SM (Azpiazu et al., 1996 ; Frasch et al., 1999).
- Bagpipe: symbol Bap; levels 0-3. The main area for Bagpipe (Bap) expresion is the dorsal mesoderm.  Bap is required for VM specification, as no VM is formed in bap loss-of-function mutants (Azpiazu et al., 1993).  Wg represses Bap in the H domain via Slp.  Slp and Bap are expressed in mutually exclusive domains in the dorsal mesoderm ( Azpiazu et al.,1996 and Reichmann et al.,1997).
- Biniou: symbol Bin; levels 0-2. Biniou (Bin) is expressed in progenitors of all three types of visceral musculature (from stage 10 to late 11;  Zaffran et al., 2001).  Bin requires the combined activities of bap and dpp for its normal activation.  Bin is required for VM specification.
- Brinker: symbol Brk; levels 0-1. Brinker (Brk) plays an essential role in the regulation of most Dpp targets.  Brk binds to the enhancers of Dpp target genes and functions as a constitutive repressor (Yao et al., 2008).
- Ci: levels 0-1. Cubitus interruptus (Ci) is the downstream transcription factor of Hh signalling (Hosono et al., 2003).  Ci exists in an activatory and an inhbitory forms.  Th node Ci here represents the activatory form. Hh signalling prmotes promotes the development of VM and FB via Ci (Azpiazu et al., 1996 ; Reichmann et al.,1998).
- Daughterless: symbol Da; levels 0-1. Daughterless (Da) is ubiquitously expressed throughout development and required to maintain uniform high Twist expression throughout the mesoderm during gastrulation (Cronmiller et al.,1993).  Loss of Da in early embryos reduces Twist expression, indicating that Da is required for high levels of Twist (Castanon et al., 2001).
- Drosophila six4: symbol Dsix4; levels 0-1. Drosophila Six 4 (Dsix4) is a key factor for the development of H and SM (Yvan et al., 2006).
- Domeless: symbol Dome; levels 0-1. Domeless (Dome) is the receptor of the JAK/STAT pathway (Brown and Hombria, 2001).
- Der or Torpedo: symbol Der; levels 0-1. Deranged (Der), is the Drosophila epidermal growth factor (EGF) receptor.  The presence of four activating ligands (Spitz, Keren, Gurken and Vein) and one inhibitory ligand allows versatile combinations of DER activation (Shiloh et al.,1991 and 2003).
- DorsoC: symbol Doc; levels 0-1. T-box factors Dorsocross (Doc 1, 2 and 3) are co-expressed in the dorsal mesoderm (Reim et al., 2003 and Tao et al., 2007).  In the model, they are encoded in a single node (Doc).  Doc is expressed in H at stages 10-11 at the intersection of Dpp and Wg signalling instructions.  In doc mutant embryo, Pnr expression is abolished (Tao et al., 2007).
- extra macrochaetae: symbol Emc; levels 0-1. In the embryonic mesoderm, Emc is expressed uniformly during gastrulation until stage 10 (Ellis et al.,1990 and Garell et al.,1990).  Emc has been shown to genetically and biochemically interact with Da, inhibiting its activity (Tapanas-Castillo et al., 2004).
- Enhancer of Split: symbol E_S; levels 0-1. Su(H)-mediated Notch signaling represses Twist expression during subdivision and thus plays a critical role in patterning mesodermal segments.  Notch acts as a transcriptional switch on mesodermal target genes.  Notch signaling targets two distinct 'Repressors of twist' - the proteins encoded by the Enhancer of split complex [E(spl)C] and the HLH gene extra machrochaetae (emc) (Tapanes-Castillo and Baylies, 2004).
- Even-skipped: symbol Eve; levels 0-1. Even-skipped (Eve) is a transcriptional repressor.  Eve expression depends on dpp, wg, tin, and slp. During the onset of its expression, it is coexpressed with Tin and Slp in mesodermal cells (Knirr et al., 2001; Liu et al., 2008).  Tin and Dpp-activated Smads appear to synergize in allowing eve induction (Knirr et al., 2001).  In eve loss-of-function mutants, the mesoderm is unsegmented in the trunk region (Azpiazu et al.,1996).  No Eve positive H cells can be detected in Tin loss-of-function (Bordmer et al., 1993).
- Eya: levels 0-1. Eyes absent (Eya) is required for muscle development (Liu et al., 2009; Busser at al., 2012)
- Stumps, dof or Heartbroken: symbol Hbr; levels 0-1. Hbr or Stumps acts downstream of FGF receptor, but upstream or in parallel to Ras1.  Hbr is involved in both Heartless and Breathless signalling (Michelson et al., 1998).
- Heartless: symbol Htl; levels 0-1. Heartless (Htl) is Drosophila FGF pathway receptor.  Expressed throughout the mesoderm of early embryos, Htl is required for proper mesoderm spreading (Shishido et al., 1997; Stathopoulos et al., 2004 and Wilson et al., 2005).  In Htl mutant, there is no spreading of the mesoderm.
- JAK (Hopscotch): symbol Hop; levels 0-1. Upon ligand binding, Dome activates a receptor-associated JAK (Hopscotch), which in turn phosphorylates pre-associated Stat (Stat92E) dimers (Novak et al., 1998; Stancato et al., 1996).
- Mad or Smad: symbol Mad; levels 0-1. Mothers against dpp (Mad) and Medea (Med) transduce Dpp signal during Mesoderm specification (from stage 8 to 10 or 11).  Dpp signaling is initiated by binding of the ligand to a complex of the type I and type II serine/threonine kinase receptors,including Thickveins (Tkv).  Activated Tkv phosphorylates the BMP specific Mad, leading to its association with the co-Smad Med and accumulation of the Mad/Med complex in the nucleus.  Mad and Med-binding sites have been found in the promoters of many Dpp responsive genes (Xu et al., 1998 and Yao et al., 2008).
- Mef2: levels 0-1. Myocyte enhancer factor 2 (Mef2) is required for specification and differentiation of skeletal, cardiac, and visceral muscles (Gajewski et al., 1997; Cripps et al., 1998).
- Notch: symbol Nicd; levels 0-1. A proteolytic processing mediates the release of the Notch intracellular domain Nicd, which then enters the nucleus and interacts with the CSL (CBF1, Su(H) and LAG-1) complex. For references and links, see the Notch node.
- Notch: levels 0-1. Notch is ubiquitously express during gastrulation and mesoderm subdivision.  It is activated by Delta (Dl) and Serrate ligands.  Loss- and gain-of function experiments revealed that Notch is required to repress Twist expression at stage 10 (Tapanes-Castillo and Baylies, 2004).
- Pangolin: symbol Pan; levels 0-1. Pangolin (Pan) is the Wg signalling effector.  Wg is required for the development of H and muscle during mesoderm development (Wu et al., 1995; Baylies et al., 1995; Frasch et al., 1999).
- Protein kinase A : symbol Pka; levels 0-1. Protein kinase A (Pka) acts at two levels in Hh pathway. First, it phosphorylates Smoothened (Smo) cytoplasmic to alleviate Smo-mediated recruitment of the cytoplasmic regulatory complex (Cos2, Fu, and Ci). Second, its phosphorylates Ci and thereby targets it for proteolytic processing into a transcriptional repressor (Aikin et al., 2008).
- Pannier: symbol Pnr; levels 0-1. Pannier (Pnr) is a GATA class transcription factor expressed in both the dorsal ectoderm and dorsal mesoderm. Pnr is required for cardiac cell specification.  Its expression in the dorsal mesoderm is controled by Dpp and Tin (Reim et al., 2005 ; Tao et al., 2007).
- Pointed: symbol Pnt; levels 0-2. Phosphorylated Pointed P2 (PntP2 or Pnt in the model) is the effector (activator) of Epidermal Growth Factor signalling pathway (Alvarez et al., 2003 ; Shiloh et al., 2005).
- Pox meso: symbol Poxm; levels 0-1. The Pax gene Pox meso (Poxm) was the first and so far only gene whose initial expression was shown to occur specifically in the anlage of the somatic mesoderm. The development of larval body wall muscles involve two distinct Pox meso functions  (Duan et al., 2007).  One is the specification within the high Twi or Slp domain, of a subdomain of competence for lateral and ventral muscle development.  The second function is the involvement of poxm in muscle differentiation.
- Patched: symbol Ptc; levels 0-1. In the embryo, the distribution of Hh is regulated by the receptor Patched (Ptc).  In the absence of Hh binding, Ptc suppresses the function of Smoothened (Smo) (Taipale et al., 2002).
- raspberry: symbol Ras; levels 0-2. Ras functions downstream of the EGF-receptor to promote activation of Raf (pole holein Drosophila), MEK (Dsor 1 in Drosophila) and eventually activation of the ERK MAP kinase  Rolled (McKay et al., 2007).  Ras is required for H formation (Liu et al., 2006).
- Rolled: symbol Rl; levels 0-2. Rolled/MAP kinase (Rl)  is essential to the proper functioning of the Ras signalling pathway. After phosphorylation by Dsor1 and translocation in the nucleus, Rl phosphorylates Pointed P2 (Pnt in the model).  EGF target genes expression are then activated by Pnt (Roignant et al., 2006).
- Sloppy paired: symbol Slp; levels 0-1. Sloppy paired (Slp) is a direct target of the Wg signalling cascade and acts within the mesoderm to regulate the development of visceral mesoderm, somatic muscle and heart progenitors ( Lee et al., 2000). Wg and Slp are required to abrogate bap expression in H region ( Azpiazu et al 1996; Riechmann et al 1997).
- Smoothened: symbol Smo; levels 0-1. Smoothened (Smo) is a Hedgehog (Hh) signalling molecule that binds Ptc.  n the absence of Hh, Smo activity is inhibited.  Upon inactivation of Ptc by Hh binding, Smo recruits a large cytoplasmic complex required for Ci_act formation (Taipale et al., 2002 ; Ayers et al., 2010).
- Serpent: symbol Srp; levels 0-2. Serpent (Srp) is required for FB formation (Riechmann et al., 1998; Azpiazu et al., 1996).
- Stat92E: levels 0-1. Signal-transducer and activator of transcription protein at 92E (Stat92E) is the transcriptional effector of the JAK/STAT pathway.  Phosphorylated Stat92E homodimers translocate to the nucleus to regulate the expression of specific target genes.  Stat92E encodes a 761 amino acid Stat and is the only known Stat protein encoded protein in Drosophila (Hou et al, 1996; Yan et al, 1996).
- Tinman: symbol Tin; levels 0-2. Tinman (Tin) is expressed at stage 8 in the whole mesoderm before being restricted to dorsal mesoderm (H+VM) at stage 10 (Bodmer, 1993 and Frasch et al.,1995).  Tin is required for H and VM development (Bordmer, 1993 and Azpiazu et al.,1993).  Tin needs Twist for his initial activation (Bodmer et al., 1993).
- Thick-veins: symbol Tkv; levels 0-1. Dpp signalling is initiated by binding of the ligand to a complex involving the serine/threonine kinase receptor Thickveins (Tkv)  (Wartlick et al., 2011).
- Twist: symbol Twi; levels 0-2. Twist (Twi) is required for the formation of most body wall muscle and H precursor.  Twi mutant embryo develop no mesoderm (Furlong et al., 2001).  Wg and Slp are required to generate segmentally elevated levels of Twi expression (Bodmer et al., 1993; Baylies et al.,1996).
- Zn finger homeodomain 1: symbol Zfh1; levels 0-1. Zn finger homeodomain 1 (Zfh1) is required for the specification and differentiation of mesodermal tissue, including the heart and muscle (Laic et al., 1991 and 1993).

Logical rules
- Bagpipe: level 3 if Ci:1 and En:1 and not Slp and Mad and Med and Tin; level 3 if Bin:2; level 2 if Bin:1 and Mad and Med and not (Ci and En) and not Slp and Tin and (Ci or En); level 2 if Ci and Tin and En and not Slp and not (Mad and Med) and not Bin:2; level 1 if (Bin:1 or (Mad and Med)) and Tin and not Slp and not (Bin:1 and Mad and Med and Tin and En) and not (Ci and Tin and En) and not (Ci and Mad and Med and Tin and Bin:1) and not Bin:2; level 1 if Slp:1 and Mad:1 and Med and Ci and En and Tin and not Bin:2; level 1 if Ci and Tin and En and Slp and not (Mad and Med) and not Bin:2; level 1 if Ci and Tin and not En and Slp and Mad and Med and not Bin:2; otherwise 0
   inputs: Ci (activates), Mad or Smad (activates), Engrailed (activates), Biniou (regulates), Medea (activates), Tinman (regulates), Sloppy paired (inhibits)
   PMID 8985186, PMID 9247334
- Biniou: level 1 if Bap; otherwise 0
   inputs: Bagpipe (regulates)
   PMID 11691840
- Brinker: level 1 if not (Shn and Mad and Med); otherwise 0
   inputs: Schnurri (inhibits), Mad or Smad (inhibits), Medea (inhibits)
   PMID 18506030
- Ci: level 1 if not Pka; otherwise 0
   inputs: Protein kinase A  (inhibits)
   PMID 8985186, PMID 9435291
- Daughterless: level 1 if not Emc; otherwise 0
   inputs: extra macrochaetae (inhibits)
   PMID 11688563, PMID 8217842
- Drosophila six4: level 1 if (Tin:1 or Zfh1:1) and not (Mad and Med); otherwise 0
   inputs: Zn finger homeodomain 1 (activates), Mad or Smad (inhibits), Medea (inhibits), Tinman (activates)
   PMID 16595131
- Domeless: level 1 if Upd; otherwise 0
   inputs: Unpaired (activates)
   PMID 11696329
- Der or Torpedo: level 1 if Spi:1; otherwise 0
   inputs: Spitz (activates)
   PMID 1820687, PMID 12648473
- DorsoC: level 1 if Mad:1 and Med and Pan:1; otherwise 0
   inputs: Pangolin (activates), Mad or Smad (activates), Medea (activates)
   PMID 12783790, PMID 17208472
- extra macrochaetae: level 1 if Nicd; otherwise 0
   inputs: Notch (Nicd) (activates)
   PMID 1690604, PMID 1690605, PMID 15128668
- Enhancer of Split: level 1 if Nicd and Stat92E and SuH; otherwise 0
   inputs: Suppressor of  hairless (activates), Notch (Nicd) (activates), Stat92E (activates)
   PMID 15128668
- Even-skipped: level 1 if Pnt:1 and Htl:1 and Mad:1 and Pan:1 and Med and Tin:2 and Twi; otherwise 0
   inputs: Pangolin (activates), Pointed (activates), Mad or Smad (activates), Medea (activates), Twist (activates), Tinman (activates), Heartless (activates)
   PMID 11783990, PMID 18067885, PMID 8985186, PMID 7915669
- Eya: level 1 if Twi or Tin:2; otherwise 0
   inputs: Twist (activates), Tinman (activates)
   PMID 19217429, PMID 22412381
- Stumps, dof or Heartbroken: level 1 if Pan and Htl; otherwise 0
   inputs: Pangolin (activates), Heartless (activates)
   PMID 9778498
- Heartless: level 1 if ((Pyr and Pan) or Ths) and Pan; level 1 if Pyr and Ths; otherwise 0
   inputs: Pangolin (activates), Pyramus (activates), Thisbe (activates)
   PMID 9187139, PMID 15634694, PMID 15075295
- JAK (Hopscotch): level 1 if Dome; otherwise 0
   inputs: Domeless (activates)
   PMID 9647732, PMID 8626752
- Mad or Smad: level 1 if Tkv; otherwise 0
   inputs: Thick-veins (activates)
   PMID 9694800, PMID 18506030
- Mef2: level 1 if Tin or Twi:2; otherwise 0
   inputs: Twist (activates), Tinman (activates)
   PMID 9034334, PMID 9450935
- Notch (Nicd): level 1 if Notch; otherwise 0
   inputs: Notch (activates)
- Notch: level 1 if Delta; otherwise 0
   inputs: Delta or Dl (activates)
   PMID 15128668
- Pangolin: level 1 if Wg:1; otherwise 0
   inputs: External Wg (activates)
   PMID 7781903, PMID 8582292
- Protein kinase A : level 1 if not Smo; otherwise 0
   inputs: Smoothened (inhibits)
   PMID 18379584
- Pannier: level 1 if Doc:1 and Tin; otherwise 0
   inputs: DorsoC (activates), Tinman (regulates)
   PMID 16221729, PMID 17208472
- Pointed: level 1 if Rl:1; otherwise 0
   inputs: Rolled (activates)
   PMID 12756183, PMID 16123311
- Pox meso: level 1 if Pan and Twi and not (Mad and Med); otherwise 0
   inputs: Pangolin (activates), Mad or Smad (inhibits), Medea (inhibits), Twist (activates)
   PMID 17942482
- Patched: level 1 if active inputs are exactly {}; otherwise 0
   inputs: Hh exterior input (inhibits)
   PMID 12192414
- raspberry: level 1 if Der:1; otherwise 0
   inputs: Der or Torpedo (activates)
   PMID 17496910, PMID 14515177
- Rolled: level 1 if Ras:1; otherwise 0
   inputs: raspberry (activates)
   PMID 16600911
- Sloppy paired: level 1 if Pan:1; otherwise 0
   inputs: Pangolin (activates)
   PMID 11076769, PMID 8985186, PMID 9247334
- Smoothened: level 1 if active inputs are exactly {}; otherwise 0
   inputs: Patched (inhibits)
   PMID 12192414, PMID 20207148
- Serpent: level 2 if Ci and En and not (Mad and Med); level 1 if Ci and not En and not (Mad and Med); otherwise 0
   inputs: Ci (activates), Mad or Smad (inhibits), Engrailed (activates), Medea (inhibits)
   PMID 8985186, PMID 9435291
- Stat92E: level 1 if Hop or Tin:2; otherwise 0
   inputs: JAK (Hopscotch) (activates), Tinman (activates)
   PMID 9066269, PMID 8608596
- Tinman: level 2 if Mad and Med and Pan and Stat92E; level 1 if Mad and (Med or Twi or Tin) and not (Mad and Med and Pan and Stat92E); otherwise 0
   inputs: Pangolin (activates), Mad or Smad (activates), Stat92E (activates), Medea (activates), Twist (activates), Tinman (activates)
   PMID 7915669, PMID 7700357, PMID 8101173
- Thick-veins: level 1 if Dpp:1; otherwise 0
   inputs: Decanpetaplegic (activates)
   PMID 21385708
- Twist: level 2 if Slp and Da and Twi and not E_S; level 1 if (Slp or Da) and Twi and not (Da and Slp) and not E_S; level 1 if Slp and Twi and not (Da and not E_S); otherwise 0
   inputs: Twist (activates), Sloppy paired (activates), Enhancer of Split (inhibits), Daughterless (activates)
   PMID 11486054, PMID 7915669, PMID 9635422
- Zn finger homeodomain 1: level 1 if Twi; otherwise 0
   inputs: Twist (activates)
   PMID 1680377, PMID 8097886